Caption: The metabolism pathway for biodegrading CHOL by YS01. The dashed arrow indicates that multiple steps of the reaction are omitted in the middle
Paper: Biodegradation of Cholesterol by Cellulosimicrobium cellulans YS01 Isolated from the Gut of Healthy Individuals. Panqi Sheng, et al. Microorganisms. 2025 Jul;13(7). PMC12299239, F7
Pathway figure: Metabolism pathway for biodegrading CHOL by YS01
